Pathway figure: MiR-93-5p promotes granulosa cell apoptosis and ferroptosis by the NF-kB signaling pathway in polycystic ovary syndrome
Paper: MiR-93-5p promotes granulosa cell apoptosis and ferroptosis by the NF-kB signaling pathway in polycystic ovary syndrome. Wei Tan, et al. Front Immunol. 2022;13:967151. PMC9626535, F10
Automatic matches of the figure's words to Homo sapiens gene names (unchecked): BAX, BCL2, GPX4

Caption: Overview of the effect of miR-93-5p in GC. The miR-93-5p is elevated in PCOS. The elevated miR-93-5p negatively regulates the NF-κB signaling pathway, inducing the increase of BAX and the decrease of BCL2, and finally leading the cell apoptosis. Additionally, when the NF-κB signaling pathway is inhibited, the transcription of GPX4 is declined. Then, the level of lipid peroxides is promoted. This process can be inhibited by ferrostatin-1 (fer-1). Lipid peroxides can be degraded into reactive aldehydes, such as malondialdehyde (MDA).
